One subsystem of ic_1306, a genome-scale metabolic model of Escherichia coli CFT073: 14 reactions and 21 genes.

1. Fumarate reductase, EC 1.3.99.1
   2-Demethylmenaquinol 8 + Fumarate → 2-Demethylmenaquinone 8 + Succinate  (cytosol)
   Genes: C_RS24745 and C_RS24750 and C_RS24755 and C_RS24760
   MetaNetX MNXR99639

2. Succinyl-CoA synthetase (ADP-forming), EC 6.2.1.5
   ATP + Coenzyme A + Succinate ⇌ ADP + Phosphate + Succinyl-CoA  (cytosol)
   Genes: C_RS03795 and C_RS03800
   Rhea 17664, 17663; KEGG R00405; MetaNetX MNXR104635

3. Fumarase, EC 4.2.1.2
   Fumarate + H2O ⇌ L-Malate  (cytosol)
   Genes: C_RS09450 or C_RS09445
   Rhea 12463, 12461; KEGG R01082; MetaNetX MNXR99705

4. Malate dehydrogenase, EC 1.1.1.37, 1.1.1.299
   L-Malate + Nicotinamide adenine dinucleotide ⇌ H+ + Nicotinamide adenine dinucleotide - reduced + Oxaloacetate  (cytosol)
   Genes: C_RS18915
   Rhea 21432, 21433; KEGG R00342; MetaNetX MNXR101439

5. Citrate synthase, EC 2.3.3.16, 2.3.3.1, 2.3.3.3
   Acetyl-CoA + H2O + Oxaloacetate → Citrate + Coenzyme A + H+  (cytosol)
   Genes: C_RS03750
   Rhea 16847, 16846; KEGG R00351; MetaNetX MNXR96920

6. Aconitase (half-reaction A, Citrate hydro-lyase), EC 4.2.1.3
   Citrate ⇌ Cis-Aconitate + H2O  (cytosol)
   Genes: C_RS00690 or C_RS08175
   Rhea 10230, 10229; KEGG R01325; MetaNetX MNXR95386

7. Aconitase (half-reaction B, Isocitrate hydro-lyase), EC 4.2.1.3
   Cis-Aconitate + H2O ⇌ Isocitrate  (cytosol)
   Genes: C_RS00690 or C_RS08175
   Rhea 22145, 22144; KEGG R01900; MetaNetX MNXR95387

8. Isocitrate dehydrogenase (NADP), EC 1.1.1.42
   Isocitrate + Nicotinamide adenine dinucleotide phosphate ⇌ 2-Oxoglutarate + CO2 + Nicotinamide adenine dinucleotide phosphate - reduced  (cytosol)
   Genes: C_RS07070
   Rhea 19629, 19630; KEGG R00267; MetaNetX MNXR100781

9. 2-Oxogluterate dehydrogenase, EC 1.2.1.52, 2.3.1.61, 1.8.1.4, 1.2.4.2
   2-Oxoglutarate + Coenzyme A + Nicotinamide adenine dinucleotide → CO2 + Nicotinamide adenine dinucleotide - reduced + Succinyl-CoA  (cytosol)
   Genes: C_RS00680 and C_RS03785 and C_RS03790
   Rhea 27789, 27788; KEGG R08549; MetaNetX MNXR95655

10. Citrate lyase, EC 4.1.3.6
   Citrate → Acetate + Oxaloacetate  (cytosol)
   Genes: (C_RS03275 and C_RS03280 and citD) and citX [C_RS03270]
   Rhea 10763, 10762; KEGG R00362; MetaNetX MNXR96731

11. Malate oxidase, EC 1.1.5.4
   L-Malate + O2 ⇌ Hydrogen peroxide + Oxaloacetate  (cytosol)
   Rhea 10513, 10512; KEGG R00360; MetaNetX MNXR101715

12. Malate dehydrogenase (ubiquinone 8 as acceptor)
   L-Malate + Ubiquinone-8 → Oxaloacetate + Ubiquinol-8  (cytosol)
   Genes: C_RS13050
   Rhea 29084, 29086; MetaNetX MNXR101440

13. Malate dehydrogenase (menaquinone 8 as acceptor)
   L-Malate + Menaquinone 8 → Menaquinol 8 + Oxaloacetate  (cytosol)
   Genes: C_RS13050
   Rhea 29090, 29089; MetaNetX MNXR101441

14. Fumarate reductase
   Fumarate + Menaquinol 8 → Menaquinone 8 + Succinate  (cytosol)
   Genes: C_RS24745 and C_RS24750 and C_RS24755 and C_RS24760
   Rhea 29216, 29215; MetaNetX MNXR99637

Subsystem: Citric Acid Cycle